MNXR104161: Iduronate-2-sulfatase, lysosomal

Reaction: Chondroitin sulfate B / dermatan sulfate (IdoA2S-GalNAc4S), degradation product 3 + sulfate = Chondroitin sulfate B / dermatan sulfate (IdoA2S-GalNAc4S), degradation product 2 + H2O
Not balanced or not checked.
Compounds:
- Chondroitin sulfate B / dermatan sulfate (IdoA2S-GalNAc4S), degradation product 3 (MNXM10942; biggM:cs_b_deg3)
- sulfate (MNXM58; chebi:16189), O4S, charge -2, SMILES O=S(=O)([O-])[O-]
- Chondroitin sulfate B / dermatan sulfate (IdoA2S-GalNAc4S), degradation product 2 (MNXM8401; biggM:cs_b_deg2)
- H2O (WATER; mnx:WATER), H2O, charge 0, SMILES [H]O[H]

The same reaction in each source database:
- BiGG S2TASE3ly (Iduronate-2-sulfatase, lysosomal): Chondroitin sulfate B / dermatan sulfate (IdoA2S-GalNAc4S), degradation product 3 + H+ + Sulfate = Chondroitin sulfate B / dermatan sulfate (IdoA2S-GalNAc4S), degradation product 2 + H2O H2O
